# 2-Oxo-3-(phosphooxy)propyl 3-oxoalkanoate
KEGG compound C22065

Properties:
* Formula: C6H8O8PR

Reactions:
* Medium-chain 3-oxoacyl-[acyl-carrier protein] + Glycerone phosphate <=> 2-Oxo-3-(phosphooxy)propyl 3-oxoalkanoate + Acyl-carrier protein (R12289, EC 2.3.1.277)
* 2-Oxo-3-(phosphooxy)propyl 3-oxoalkanoate <=> (4-Alkanoyl-5-oxo-2,5-dihydrofuran-3-yl)methyl phosphate + H2O (R13419, EC 2.3.1.277)

Comment:
* Generic compound in reaction hierarchy

Cross-references:
* PubChem: 384585125
